Reaction: UDP (MNXM1102128) + H(+) (MNXM1) + Sterol 3-beta-D-glucoside (MNXM740646) = UDP-alpha-D-glucose (MNXM1364019) + 3beta-Hydroxysterol (MNXM729150)
Mass and charge balanced.
Compounds:
- UDP (MNXM1102128; chebi:58223), C9H11N2O12P2, charge -3, SMILES O=C1C=CN([C@@H]2O[C@H](COP(=O)([O-])OP(=O)([O-])[O-])[C@@H](O)[C@H]2O)C(=O)N1
- H(+) (MNXM1; mnx:PROTON), H, charge 1, SMILES [H+]
- Sterol 3-beta-D-glucoside (MNXM740646; keggC:C03641), C23H38O6, charge 0, SMILES OC[C@H]1O[C@@H](O[C@H]2CCC3C(CCC4C5CCCC5CCC34)C2)[C@H](O)[C@@H](O)[C@@H]1O
- UDP-alpha-D-glucose (MNXM1364019; chebi:58885), C15H22N2O17P2, charge -2, SMILES O=C1C=CN([C@@H]2O[C@H](COP(=O)([O-])OP(=O)([O-])O[C@H]3O[C@H](CO)[C@@H](O)[C@H](O)[C@H]3O)[C@@H](O)[C@H]2O)C(=O)N1
- 3beta-Hydroxysterol (MNXM729150; seedM:cpd01808), C17H28O, charge 0, SMILES O[C@H]1CCC2C(CCC3C4CCCC4CCC23)C1

The same reaction in each source database:
- KEGG: UDP-glucose + Sterol <=> UDP + Sterol 3-beta-D-glucoside
- ModelSEED: UDP-glucose + Sterol = UDP + Sterol 3-beta-D-glucoside
- ModelSEED: UDP-glucose + 3beta-Hydroxysterol = UDP + Sterol 3-beta-D-glucoside

Names: UDPglucose:sterol 3-O-beta-D-glucosyltransferase; R02113; sterol 3beta-glucosyltransferase
EC numbers: 2.4.1.173 (sterol 3beta-glucosyltransferase)
Source identifiers: KEGG R02113, ModelSEED rxn01525, ModelSEED rxn15301
MetaNetX MNXR152312
